One subsystem of iECED1_1282, a genome-scale metabolic model of Escherichia coli ED1a: 6 reactions and 3 genes.

- Aminoimidazole-riboside [periplasm] <-> Aminoimidazole-riboside [cytosol]. Aminoimidazole riboside facilitated transport periplasm, no gene assigned.
- ATP [cytosol] + L Cystine [periplasm] + H2O [cytosol] -> ADP [cytosol] + L Cystine [cytosol] + H+ [cytosol] + Phosphate [cytosol]. L cystine uptake via ABC system periplasm (EC 3.6.3.21), no gene assigned.
- Deoxyribose [periplasm] + H+ [periplasm] <-> Deoxyribose [cytosol] + H+ [cytosol]. Deoxy D ribose transport via proton symport periplasm, encoded by deoP [ECED1_0325].
- 2 H+ [periplasm] + Oxaloacetate [periplasm] -> 2 H+ [cytosol] + Oxaloacetate [cytosol]. Oxaloacetate transport via proton symport 2 H  periplasm, encoded by dctA [ECED1_4206].
- 4-Hydroxyphenylacetate [periplasm] + H+ [periplasm] -> 4-Hydroxyphenylacetate [cytosol] + H+ [cytosol]. 4 hydroxyphenylacetate transport in via proton symport periplasm, encoded by yfaV [ECED1_2712].
- L-tartrate [periplasm] <-> L-tartrate [cytosol]. Tartrate facilitated transport periplasm, no gene assigned.

Genes: deoP, dctA, yfaV

Subsystem: Transport Inner Membrane